# Sauraur_010100011003 regulon

Organism: Staphylococcus aureus subsp. aureus USA300_TCH1516
Source: Abasy Atlas

Targets (4):
- USA300HOU_2665, ica operon transcriptional regulator R
- USA300HOU_0792, thioredoxin-disulfide reductase
- Sauraur_010100014807, Ica operon transcriptional regulator R
- Sauraur_010100004627, thioredoxin-disulfide reductase
